P2RX1 (Homo sapiens): relations recorded in Comparative Toxicogenomics Database
This database curates links between chemicals and genes. Its gene-to-gene pairs are inferred by rule, often only because both genes are linked to the same chemical, so the cited papers may not show a direct effect.

P2RX1 is affected by Aflatoxin B2 alpha [PMID 30157460]; CGP 52608 [PMID 28238834]; N-methyl-4-phenylpyridinium [PMID 24810058]; Nor-9-carboxy-delta9-THC [PMID 30521419]; all-trans-retinoic acid [PMID 33167477]; aluminium sulfate (anhydrous) [PMID 15961160]; benzo[a]pyrene [PMID 27901495]; cholesterol [PMID 21757694]; cisplatin [PMID 27594783]; cytochalasin D [PMID 21757694]; doxorubicin [PMID 29803840]; jaspamide [PMID 21757694]; nickel atom [PMID 24768652, 25583101]; ozone [PMID 35430440]; perfluorooctanoic acid [PMID 36326898]; pinostrobin [PMID 37777166]; sunitinib [PMID 31533062]; triclosan [PMID 30510588]; valproic acid [PMID 29154799].
P2RX1 is in a complex with RORA.